# B3GNT2
Organism: Homo sapiens

Complexes listed under this subunit:
1. B3GNT2 x2 [PDB; PDB:8tjc, PDB:7jhk, PDB:8sz3, PDB:7jhm, PDB:7jhl, PDB:6wmn, PDB:6wmm, PDB:7jho]